OSR2: pathway-derived functional interactions
Reactome functional interaction network. Organism: Homo sapiens.

OSR2 is acted on by [expression control] CTBP2, E2F1, SUZ12, TCF12.